Organism: Actinobacillus succinogenes (strain ATCC 55618 / DSM 22257 / CCUG 43843 / 130Z)

Member: Lipoprotein signal peptidase, gene lspA (Asuc_1875), UniProt A6VQH9, EC 3.4.23.36
  Release of signal peptides from bacterial membrane prolipoproteins. Hydrolyzes -Xaa-Yaa-Zaa-|-(S,diacylglyceryl)Cys-, in which Xaa is hydrophobic (preferably Leu), and Yaa (Ala or Ser) and Zaa (Gly or Ala) have small, neutral side chains.
  Location: Cell inner membrane; Multi-pass membrane protein
  Function: This protein specifically catalyzes the removal of signal peptides from prolipoproteins.
  Evidence for the pathway: by sequence model

Pathway: lipoprotein biosynthesis (signal peptide cleavage) (protein modification) in Actinobacillus succinogenes (strain ATCC 55618 / DSM 22257 / CCUG 43843 / 130Z).
